ZMYM6 protein (gene ZMYM6, UniProt A6QP33, BMDBP02446)

Organism: Bos taurus
Type: enzyme
General function: Involved in zinc ion binding

Associated metabolites
Zinc